IL13-mediated signaling pathway (Human)
Organism: Homo sapiens
Type: Gene Ontology causal activity model

Activities:
1. cytokine activity, enabled by IL13 [direct assay: PMID 32497050]
   occurs in: extracellular region [PMID 32497050]
   part of: interleukin-13-mediated signaling pathway [PMID 32497050]
   directly positively regulates (+) step 2 (IL13RA1 interleukin-13 receptor activity) [direct assay: PMID 32497050]

2. interleukin-13 receptor activity, enabled by IL13RA1 [direct assay: PMID 9013879]
   occurs in: plasma membrane [PMID 9013879]
   part of: interleukin-13-mediated signaling pathway [PMID 9013879]
   directly positively regulates (+) step 3 (IL4R interleukin-13 receptor activity) [direct assay: PMID 9013879]

3. interleukin-13 receptor activity, enabled by IL4R [direct assay: PMID 9013879]
   input: JAK1 [PMID 11127821, PMID 7929391]
   occurs in: plasma membrane [PMID 9013879]
   part of: interleukin-13-mediated signaling pathway [PMID 9013879]
   directly positively regulates (+) step 4 (JAK1 protein tyrosine kinase activity) [direct assay: PMID 9013879]

4. protein tyrosine kinase activity, enabled by JAK1 [direct assay: PMID 10702271]
   occurs in: cytoplasm [PMID 10502458]
   part of: interleukin-13-mediated signaling pathway [PMID 10702271]
   directly positively regulates (+) step 5 (STAT6 DNA-binding transcription factor activity) [direct assay: PMID 10702271]

5. DNA-binding transcription factor activity, enabled by STAT6 [direct assay: PMID 8810328, PMID 8816495]
   occurs in: nucleus [PMID 7694370]
   part of: interleukin-13-mediated signaling pathway [PMID 26246572]

Gene products: IL13, IL13RA1, IL4R, JAK1, STAT6